A KEGG ortholog group

Pathways
Kaposi sarcoma-associated herpesvirus infection (map05167)
Viral carcinogenesis (map05203)

Networks
Kaposi sarcoma-associated herpesvirus (KSHV) (nt06164)
Other MAPK signaling (cancer) (nt06211)
Calcium signaling (cancer) (nt06220)
TNF signaling (cancer) (nt06223)
TNF signaling (nt06516)
KSHV K15 to PLCG-calcineurin signaling pathway (N00172)
KSHV K15 to TNF-NFKB signaling pathway (N00173)
KSHV K15 to JNK signaling pathway (N00189)

Functional classification
KEGG Orthology (KO) > Brite Hierarchies > Viral protein families > Viral proteins
Viral proteins > dsDNA viruses > Kaposi's sarcoma-associated herpesvirus (Human herpesvirus 8)

This ortholog is KSHV signal transducing membrane protein.
KEGG ortholog K21651
Symbol: K15

References
Brinkmann MM et al. Activation of mitogen-activated protein kinase and NF-kappaB pathways by a Kaposi's sarcoma-associated herpesvirus K15 membrane protein. J Virol 77:9346-58 (2003) doi:10.1128/JVI.77.17.9346-9358.2003
